Mercuric Chloride
Tachysurus fulvidraco, Comparative Toxicogenomics Database, MeSH D008627

Mercuric Chloride results in increased expression of mRNA:
- CAT, GPX1A, HSPA8B, MT2, NFE2L2A, SOD1, TGFB3, TNFAIP2B (PMID 29380397)

Mercuric Chloride affects the expression of mRNA:
- IL1B (PMID 29380397)

Effects on cell and tissue processes:
- Mercuric Chloride results in increased positive regulation of catalase activity, in Spleen (PMID 29380397)
- Mercuric Chloride results in increased positive regulation of catalase activity, in Head Kidney (PMID 29380397)
- [Mercuric Chloride results in increased positive regulation of glutathione biosynthetic process] which results in increased abundance of Glutathione, in Spleen (PMID 29380397)
- [Mercuric Chloride results in increased positive regulation of glutathione biosynthetic process] which results in increased abundance of Glutathione, in Head Kidney (PMID 29380397)
- Mercuric Chloride results in increased positive regulation of glutathione peroxidase activity, in Head Kidney (PMID 29380397)
- Mercuric Chloride results in increased positive regulation of superoxide dismutase activity, in Head Kidney (PMID 29380397)
